A human signalling or metabolic network element (an asterisk marks a variant)

## Definition
WNT -> (FZD+LRP6*) -> (DVL+FRAT) -| (GSK3B+AXIN+APC) -| CTNNB1 -> TCF/LEF => (MYC,CCND1)

## Steps
1. WNT (WNT1, WNT2, WNT2B, WNT3, WNT3A, WNT4, WNT5A, WNT5B, WNT6, WNT7A, WNT7B, WNT8A, WNT8B, WNT9A, WNT9B, WNT10A, WNT10B, WNT16) activates (FZD+LRP6*) ((FZD1, FZD2, FZD3, FZD4, FZD5, FZD6, FZD7, FZD8, FZD9, FZD10)+LRP6*).
2. (FZD+LRP6*) activates (DVL+FRAT) ((DVL1, DVL2, DVL3)+(FRAT1, FRAT2)).
3. (DVL+FRAT) inhibits (GSK3B+AXIN+APC) (GSK3B+(AXIN1, AXIN2)+APC).
4. (GSK3B+AXIN+APC) inhibits CTNNB1.
5. CTNNB1 activates TCF/LEF (TCF7, TCF7L1, TCF7L2, LEF1).
6. TCF/LEF induces expression of (MYC,CCND1).

## Variants
- 4040v1 (LRP6*)  LRP6 overexpression

## Genes
- WNT1; Wnt family member 1 (GeneID 7471)
- WNT2; Wnt family member 2 (GeneID 7472)
- WNT2B; Wnt family member 2B (GeneID 7482)
- WNT3; Wnt family member 3 (GeneID 7473)
- WNT3A; Wnt family member 3A (GeneID 89780)
- WNT4; Wnt family member 4 (GeneID 54361)
- WNT5A; Wnt family member 5A (GeneID 7474)
- WNT5B; Wnt family member 5B (GeneID 81029)
- WNT6; Wnt family member 6 (GeneID 7475)
- WNT7A; Wnt family member 7A (GeneID 7476)
- WNT7B; Wnt family member 7B (GeneID 7477)
- WNT8A; Wnt family member 8A (GeneID 7478)
- WNT8B; Wnt family member 8B (GeneID 7479)
- WNT9A; Wnt family member 9A (GeneID 7483)
- WNT9B; Wnt family member 9B (GeneID 7484)
- WNT10A; Wnt family member 10A (GeneID 80326)
- WNT10B; Wnt family member 10B (GeneID 7480)
- WNT16; Wnt family member 16 (GeneID 51384)
- FZD1; frizzled class receptor 1 (GeneID 8321)
- FZD2; frizzled class receptor 2 (GeneID 2535)
- FZD3; frizzled class receptor 3 (GeneID 7976)
- FZD4; frizzled class receptor 4 (GeneID 8322)
- FZD5; frizzled class receptor 5 (GeneID 7855)
- FZD6; frizzled class receptor 6 (GeneID 8323)
- FZD7; frizzled class receptor 7 (GeneID 8324)
- FZD8; frizzled class receptor 8 (GeneID 8325)
- FZD9; frizzled class receptor 9 (GeneID 8326)
- FZD10; frizzled class receptor 10 (GeneID 11211)
- LRP6; LDL receptor related protein 6 (GeneID 4040)
- DVL1; dishevelled segment polarity protein 1 (GeneID 1855)
- DVL2; dishevelled segment polarity protein 2 (GeneID 1856)
- DVL3; dishevelled segment polarity protein 3 (GeneID 1857)
- FRAT1; FRAT1, WNT signaling pathway regulator (GeneID 10023)
- FRAT2; FRAT2, WNT signaling pathway regulator (GeneID 23401)
- GSK3B; glycogen synthase kinase 3 beta (GeneID 2932)
- AXIN1; axin 1 (GeneID 8312)
- AXIN2; axin 2 (GeneID 8313)
- APC; APC, WNT signaling pathway regulator (GeneID 324)
- CTNNB1; catenin beta 1 (GeneID 1499)
- TCF7; transcription factor 7 (GeneID 6932)
- TCF7L1; transcription factor 7 like 1 (GeneID 83439)
- TCF7L2; transcription factor 7 like 2 (GeneID 6934)
- LEF1; lymphoid enhancer binding factor 1 (GeneID 51176)
- MYC; MYC proto-oncogene, bHLH transcription factor (GeneID 4609)
- CCND1; cyclin D1 (GeneID 595)

This network is LRP6-overexpression to Wnt signaling pathway.
KEGG network element N00060, Homo sapiens
Type: Variant

## Network maps
- Breast cancer (nt06270)
- WNT signaling (cancer) (nt06215)

## Pathways
- Breast cancer (hsa05224)

## Diseases
- Breast cancer (H00031)

## References
- King TD et al. The Wnt/beta-catenin signaling pathway: a potential therapeutic target in the treatment of triple negative breast cancer. J Cell Biochem 113:13-8 (2012) doi:10.1002/jcb.23350
- Jamdade VS et al. Therapeutic targets of triple-negative breast cancer: a review. Br J Pharmacol 172:4228-37 (2015) doi:10.1111/bph.13211
